MNXR201922: reaction in the MetaNetX namespace

Reaction: UTP [side 1] + 5-methyl-UTP [side 2] = UTP [side 2] + 5-methyl-UTP [side 1]
Mass and charge balanced. Transport between compartments.
Compounds:
- UTP (MNXM1101474; chebi:46398), C9H11N2O15P3, charge -4, SMILES O=C1C=CN([C@@H]2O[C@H](COP(=O)([O-])OP(=O)([O-])OP(=O)([O-])[O-])[C@@H](O)[C@H]2O)C(=O)N1
- 5-methyl-UTP (MNXM737487; chebi:63527), C10H13N2O15P3, charge -4, SMILES CC1=CN([C@@H]2O[C@H](COP(=O)([O-])OP(=O)([O-])OP(=O)([O-])[O-])[C@@H](O)[C@H]2O)C(=O)NC1=O

The same reaction in each source database:
- Rhea 73523: 5-methyl-UTP(out) + UTP(in) = 5-methyl-UTP(in) + UTP(out)
